Pathway figure: Comparative downstream pathway analysis of the effect of the adipocytokine pathway in breast cancer using the SEanalysis web tool  for super enhancer associated regulatory analysis
Paper: A STAT3 of Addiction: Adipose Tissue, Adipocytokine Signalling and STAT3 as Mediators of Metabolic Remodelling in the Tumour Microenvironment. Rose Kadye, et al. Cells. 2020 Apr;9(4):1043. PMC7226520, F7
Automatic matches of the figure's words to Homo sapiens gene names (unchecked): MIR21, IER3, ZMYND8, AMOTL2, ERRFI1, PARD6B, MIR1204, TRAF4, CITED4, PCP4, KRT18, INE2, C9orf50, MLPH, SUMO1P1, EDN2, GRHL2

Caption: Comparative downstream pathway analysis of the effect of the adipocytokine pathway in breast cancer using the SEanalysis web tool [,] for super enhancer associated regulatory analysis. STAT3 was used as a search query for downstream pathway analysis of mammary gland cancers, MCF7 and MDA-MB-468, the adipocytokine signaling pathway was enriched in the mammary gland tissue analysis.
